Organism: Pseudomonas aeruginosa PAO1
Location: Cytoplasmic
General function: metabolic process
Specific function: hydrolase activity, hydrolase activity, acting on carbon-nitrogen (but not peptide) bonds, in linear amidines

Gene Ontology:
Function: hydrolase activity; hydrolase activity, acting on carbon-nitrogen (but not peptide) bonds, in linear amidines
Process: metabolic process

Protein: N-carbamoyl-beta-alanine amidohydrolase hydantoinase (PA0444); also called hyuC